Cu:PDTC (cpd25093) in ModelSEED biochemistry

formula C7H4ClCuNO2S2, charge 0, mass 299.0; SMILES O=C1[S][Cu]2([Cl])[S]C(=O)C3C=CC=C1[N]32; InChIKey DRRFZXMSDRYXQK-UHFFFAOYSA-L

Synonyms: Cu:pyrimidine-2,6-bis(thiocarboxylate)

MetaCyc CPD-8208

Consumed in:
- Tetrachloromethane + Cu:PDTC <=> Cu:pyrimidine-2,6-bis(thiocarboxylate) radical + trichloromethyl radical (rxn24891)
- H2O + Tetrachloromethane + Cu:PDTC <=> 2 H+ + Cl- + trichloromethanethiol + Cu:pyrimidine-2-thiocarboxylate, 6-carboxylate (rxn24900)